Causal activity model. Organism: Mus musculus.

1. activity of Ctcflos [mutant phenotype: PMID 34056831]
   is causally upstream of or within step 2 (alternative mRNA splicing, via spliceosome) [mutant phenotype: PMID 34056831]
2. alternative mRNA splicing, via spliceosome
   happens during: adipose tissue development [PMID 34056831]
   input: Prdm16 [PMID 34056831]
3. activity of Ctcflos [mutant phenotype: PMID 34056831]
   is causally upstream of or within step 4 (transcription by RNA polymerase II) [mutant phenotype: PMID 34056831]
4. transcription by RNA polymerase II
   happens during: adipose tissue development [PMID 34056831]
   input: Prdm16 [PMID 34056831]
5. activity of Ctcflos [mutant phenotype: PMID 34056831]
   is causally upstream of or within step 6 (alternative mRNA splicing, via spliceosome) [mutant phenotype: PMID 34056831]
6. alternative mRNA splicing, via spliceosome
   input: Prdm16 [PMID 34056831]
   is causally upstream of or within response to temperature stimulus [mutant phenotype: PMID 34056831]
7. activity of Ctcflos [mutant phenotype: PMID 34056831]
   is causally upstream of or within step 8 (transcription by RNA polymerase II) [mutant phenotype: PMID 34056831]
8. transcription by RNA polymerase II
   input: Prdm16 [PMID 34056831]
   is causally upstream of or within response to temperature stimulus [mutant phenotype: PMID 34056831]
9. activity of Ctcflos [mutant phenotype: PMID 34056831]
   is causally upstream of or within adipose tissue development [mutant phenotype: PMID 34056831]
10. activity of Ctcflos [mutant phenotype: PMID 34056831]
   is causally upstream of or within response to temperature stimulus [mutant phenotype: PMID 34056831]

Gene products: Ctcflos, Prdm16

Model: Ctcflos mouse PMID:34056831